Candidate Homo sapiens genes, from OCR of the figure and alias matching: HIF3A, EPAS1, HIF1A, MT-ATP8, ATP4B, ARNT, MT-ATP6, ISCU, ATP5IF1, ATP5F1E, ARNT2

Caption: Potential mechanism for the involvement of mitoKATP in the proliferation of hPASMCs under hypoxic conditions. The mitochondrial inner membrane is polarized, with a negative matrix side due to a H+ gradient generated by respiratory enzyme complexes. ATP is generated from ADP by ATP synthase and the energy is stored as the ΔΨm. MitoKATP, which may be inhibited by ATP, mediates K+ influx along the ΔΨm, causing a decrease in ΔΨm and regulation of ROS generation. Due to dysfunction of respiratory chain complexes, ROS levels are upregulated by two positive feedback loops: ROS/HIF/miR-210/ISCU and ATP/mitoKATP/ΔΨm. Along with regulation of HIF-1α, the aberrant ROS levels lead to the proliferation of hPASMCs under hypoxic conditions. MitoKATP, mitochondrial ATP-sensitive potassium channel; hPASMCs, human pulmonary artery smooth muscle cells; ATP, adenoside triphosphate; ADP, adenoside diphosphate; ΔΨm, mitochondrial membrane potential; ROS, reactive oxygen species; HIF, hypoxia-inducible factor; miR, microRNA; ISCU, iron-sulfur cluster protein.
Paper: MitoKATP channels promote the proliferation of hypoxic human pulmonary artery smooth muscle cells via the ROS/HIF/miR-210/ISCU signaling pathway. Hongling Hu, et al. Exp Ther Med. 2017 Dec;14(6):6105-6112. PMC5740798, F5
Pathway figure: Mechanism for the involvement of mitoKATP in the proliferation of hPASMCs under hypoxic conditions
